Arginine and Proline Metabolism in Homo sapiens
Subsystem of iAB_RBC_283, a genome-scale metabolic model of Homo sapiens. It holds 2 reactions and 2 genes.

- S-Adenosyl-L-methionine + H+ -> S-Adenosylmethioninamine + CO2 in the cytosol. Adenosylmethionine decarboxylase (EC 4.1.1.50), encoded by AMD1. Rhea 15982, 15983; KEGG R00178; MetaNetX MNXR95455.
- 5-Methylthioadenosine + Phosphate -> 5-Methylthio-5-deoxy-D-ribose 1-phosphate + Adenine in the cytosol. 5  methylthioadenosine phosphorylase (EC 2.4.2.28), encoded by MTAP. Rhea 11853, 11855; KEGG R01402; MetaNetX MNXR101745.